UDP-4-deoxy-4-formamido-beta-L-arabinose biosynthesis: steps and enzymes across species

Class: Nucleotide-sugar biosynthesis. Curated in 76 organisms.

Sub-pathway: UDP-4-deoxy-4-formamido-beta-L-arabinose from UDP-alpha-D-glucuronate
Step 1 of 3:
- Bifunctional polymyxin resistance protein ArnA (EC 2.1.2.13, 1.1.1.305), 74 proteins: UDP-alpha-D-glucuronate + NAD(+) = UDP-beta-L-threo-pentopyranos-4-ulose + CO2 + NADH; UDP-4-amino-4-deoxy-beta-L-arabinose + (6R)-10-formyltetrahydrofolate = UDP-4-deoxy-4-formamido-beta-L-arabinose + (6S)-5,6,7,8-tetrahydrofolate + H(+)
- Putative bifunctional polymyxin resistance protein ArnA (EC 2.1.2.13, 1.1.1.305), 1 protein: UDP-alpha-D-glucuronate + NAD(+) = UDP-beta-L-threo-pentopyranos-4-ulose + CO2 + NADH; UDP-4-amino-4-deoxy-beta-L-arabinose + (6R)-10-formyltetrahydrofolate = UDP-4-deoxy-4-formamido-beta-L-arabinose + (6S)-5,6,7,8-tetrahydrofolate + H(+)
Step 2 of 3:
- UDP-4-amino-4-deoxy-L-arabinose--oxoglutarate aminotransferase (EC 2.6.1.87), 71 proteins: UDP-4-amino-4-deoxy-beta-L-arabinose + 2-oxoglutarate = UDP-beta-L-threo-pentopyranos-4-ulose + L-glutamate
Step 3 of 3:
- Bifunctional polymyxin resistance protein ArnA (EC 2.1.2.13, 1.1.1.305), 74 proteins: UDP-alpha-D-glucuronate + NAD(+) = UDP-beta-L-threo-pentopyranos-4-ulose + CO2 + NADH; UDP-4-amino-4-deoxy-beta-L-arabinose + (6R)-10-formyltetrahydrofolate = UDP-4-deoxy-4-formamido-beta-L-arabinose + (6S)-5,6,7,8-tetrahydrofolate + H(+)
- Putative bifunctional polymyxin resistance protein ArnA (EC 2.1.2.13, 1.1.1.305), 1 protein: UDP-alpha-D-glucuronate + NAD(+) = UDP-beta-L-threo-pentopyranos-4-ulose + CO2 + NADH; UDP-4-amino-4-deoxy-beta-L-arabinose + (6R)-10-formyltetrahydrofolate = UDP-4-deoxy-4-formamido-beta-L-arabinose + (6S)-5,6,7,8-tetrahydrofolate + H(+)
